CH 5138514
Homo sapiens, Comparative Toxicogenomics Database, MeSH C561305

CH 5138514 metabolite results in increased activity of protein:
- AR (PMID 21308717)

CH 5138514 metabolite results in increased expression of protein:
- KLK3 (PMID 21308717)

CH 5138514 results in decreased expression of protein:
- KLK3 (PMID 21308717)

Interactions in context:
- CH 5138514 inhibits the reaction [Dihydrotestosterone results in increased activity of AR protein] (PMID 21308717)

Effects on cell and tissue processes:
- CH 5138514 inhibits the reaction [Metribolone results in increased positive regulation of cell population proliferation], in Prostate, Cell Line, Tumor (PMID 21308717)
